Type: antibody
Organism: Homo sapiens

Targets:
- [this antibody] down-regulates the activity of MS4A1 by binding. PMID 28580841

Regulator: ofatumumab
Identifier: DB06650